Pathway figure: Proposed biosynthetic pathway of GDP-6-deoxy-d-mannoheptose
Paper: Relationship of Yersinia pseudotuberculosis O Antigens IA, IIA, and IVB: the IIA Gene Cluster Was Derived from That of IVB . Elvia Pacinelli, et al. Infect Immun. 2002 Jun;70(6):3271-3276. PMC127976, F3
